Pathway figure: Therapeutic strategies to target mutant NRAS: Direct targeting strategies include inhibition of RAS transcription by RNA interference and blockade of posttranslational modification by farnesyltransferase inhibitors
Paper: Molecular Pathways: Targeting NRAS in Melanoma and Acute Myelogenous Leukemia. Douglas B. Johnson, et al. Clin Cancer Res. ;20(16):4186-4192. PMC4134689, F2
Possible Homo sapiens genes, matched automatically to the figure's text: NRAS, CDKN2A, PTEN, CDK4, MTOR

Caption: Therapeutic strategies to target mutant NRAS: Direct targeting strategies include inhibition of RAS transcription by RNA interference and blockade of posttranslational modification by farnesyltransferase inhibitors. Agents that block downstream mitogen-activated protein kinase (MAPK) signaling include inhibitors of MAPK/ERK kinase (MEK) and extracellular signal–regulated kinase (ERK) as well as paradox-breaker RAF inhibitors. Agents targeting cell cycle regulation and the phosphoinositide 3-kinase (PI3K)–AKT pathway are also being evaluated in combination with MAPK pathway inhibitors. CDK, cyclin-dependent kinase; mTOR, mammalian target of rapamycin; Rb, retinoblastoma.
